Schematic model of Nrf2 regulation by Keap1
Keap1 Controls Postinduction Repression of the Nrf2-Mediated Antioxidant Response by Escorting Nuclear Export of Nrf2 . Zheng Sun, et al. Mol Cell Biol. 2007 Sep;27(18):6334-6349. PMC2099624, FIG. 9

Schematic model of Nrf2 regulation by Keap1. Keap1 is a key regulator of the Nrf2 signaling pathway and serves as a molecular switch to turn on and off the Nrf2-mediated antioxidant response. (i) The switch is in off position: under basal conditions, Keap1, functioning as an E3 ubiquitin ligase, constantly targets Nrf2 for ubiquitination and degradation. As a consequence, there are minimal levels of Nrf2. (ii) The switch is turned on: oxidative stress or chemopreventive compounds inhibit activity of the Keap1-Cul3-Rbx1 E3 ubiquitin ligase, resulting in increased levels of Nrf2 and activation of its downstream target genes. (iii) The switch is turned off again: Upon recovery of cellular redox homeostasis, Keap1 travels into the nucleus to remove Nrf2 from the ARE. The Nrf2-Keap1 complex is then transported out of the nucleus by the NES in Keap1. In the cytosol, the Nrf2-Keap1 complex associates with the Cul3-Rbx1 core ubiquitin machinery, leading to degradation of Nrf2. For clarity, the constitutive cytoplasmic-nuclear shuttling of Nrf2, Keap1, and the complex is omitted.

Automatic matches of the figure's words to Homo sapiens gene names (unchecked): KEAP1, RBX1, CUL3, MAF
